Phosphoethanolamine transferase eptB (eptB, b3546, UniProt P37661)

Organism: Escherichia coli K-12 MG1655
EC: 2.7.8.42
Location: Cell inner membrane; Multi-pass membrane protein
General function: Involved in catalytic activity
Specific function: Catalyzes the addition of a phosphoethanolamine (pEtN) moiety to the outer 3-deoxy-D-manno-octulosonic acid (KDO) residue of a KDO(2)-lipid A. Phosphatidylethanolamines with one unsaturated acyl group functions as pEtN donors and the reaction releases diacylglycerol

Pathways:
Lipopolysaccharide biosynthesis (ec00540); Lipopolysaccharide biosynthesis (PW000831); lipopolysaccharide biosynthesis II (PW001905)

Reactions:
a-Kdo-(2->4)-a-Kdo-(2->6)-lipid IVA + PE(12:0/10:0) => 1,2-Diacyl-sn-glycerol (didodecanoyl, n-C12:0) + phosphoethanolamine-Kdo2-lipid A + Phosphoethanolamine KDO(2)-lipid (A)
PE(16:0/16:0) + a-Kdo-(2->4)-a-Kdo-(2->6)-lipid IVA => phosphoethanolamine-Kdo2-lipid A + 1,2-dihexadecanoyl-rac-glycerol + Phosphoethanolamine KDO(2)-lipid (A)

Metabolites:
1,2-Diacyl-sn-glycerol (didodecanoyl, n-C12:0); 1,2-Diacyl-sn-glycerol (dihexadec-9-enoyl, n-C16:1); 1,2-Diacyl-sn-glycerol (dioctadec-11-enoyl, n-C18:1); a-Kdo-(2->4)-a-Kdo-(2->6)-lipid IVA; KDO2-Lipid A; O-Phosphoethanolamine; PE(12:0/10:0); PE(14:0/14:0); PE(16:0/16:0); Phosphoethanolamine KDO(2)-lipid (A)

Gene Ontology:
Component: cell part; integral to membrane; intrinsic to membrane; membrane part
Function: catalytic activity; hydrolase activity; hydrolase activity, acting on ester bonds; sulfuric ester hydrolase activity
Process: metabolic process

References:
PMID 9278503, PMID 15919996, PMID 16738553, PMID 9298646, PMID 15795227, PMID 8041620